Caption: In the upper left and upper right insets, a GutCyc ePGDB is opened in MetaPathwaysIn the upper left, we display the Pipeline Execution step, and the Process Monitor interfaces. In the upper right, we display the Summary Table (with exportable sample statistics), and the Pathway Table (with exportable pathway abundances) interfaces. In the lower four inset images, a GutCyc ePGDB is opened in Pathway Tools. Clockwise from the upper left, we display the ePGDB summary statistics, interactive metabolic network visualization, the Pathway View, and the biochemical Reaction View.
Paper: A geographically-diverse collection of 418 human gut microbiome pathway genome databases. Aria S. Hahn, et al. Sci Data. 2017;4:170035. PMC5387927, F2
Pathway figure: A geographically-diverse collection of 418 human gut microbiome pathway genome databases
